Pathway figure: Conceptual illustration of the proposed primary mechanism by which oxysterols exert their osteoinductive effects
Paper: Oxysterols as promising small molecules for bone tissue engineering: Systematic review. Ethan Cottrill, et al. World J Orthop. 2020 Jul 18;11(7):328-344. PMC7453739, Figure 4

Caption: Conceptual illustration of the proposed primary mechanism by which oxysterols exert their osteoinductive effects. It is believed that oxysterol-mediated osteoinduction occurs via activation of the Hedgehog (Hh) signaling pathway, which is known to be essential for normal bone development. In canonical Hh signaling, the transmembrane protein Patched (Ptc) inhibits Smoothened (Smo) activity. However, upon binding Hh ligand, Ptc is inactivated, allowing for Smo activation. Activated Smo increases levels of the active forms of Gli transcription factors, which translocate to the nucleus and upregulate multiple genes, including those keys for bone formation. In a stereoisomer-specific manner, it is believed that oxysterols may directly activate Smo, thereby promoting Hh signaling and osteoinduction. Ptc: Patched; Smo: Smoothened; Hh: Hedgehog.
